# ACAT1 (Acetyl-CoA acetyltransferase, mitochondrial, P24752), Homo sapiens

Lipid metabolism enzyme curated in SwissLipids (SLP:000000701). Curated reactions: 2.

- 2 acetyl-CoA <= acetoacetyl-CoA + CoA [RHEA:21038]
- acetyl-CoA + propionyl-CoA <= CoA + 2-methylacetoacetyl-CoA [RHEA:30721]